# 5,6-Dichloro-1,3-cyclohexadiene <=> Chlorobenzene + Cl- + H+
KEGG reaction R05535

## Equation
5,6-Dichloro-1,3-cyclohexadiene <=> Chlorobenzene + Cl- + H+

## Compounds
* H+ (C00080, H)
* Cl- (C00698, Cl)
* Chlorobenzene (C06990, C6H5Cl)
* 5,6-Dichloro-1,3-cyclohexadiene (C11352, C6H6Cl2)

## Substrate-product pairs
* Chlorobenzene / 5,6-Dichloro-1,3-cyclohexadiene (RC01407)

## Pathways
* Chlorocyclohexane and chlorobenzene degradation (map00361)
* Microbial metabolism in diverse environments (map01120)

## Comment
* following after R05534
